EC 3.6.1.70: guanosine-5'-diphospho-5'-[DNA] diphosphatase

Other names: aprataxin; pp5'G5'DNA diphosphatase; pp5'G5'-DNA guanylate hydrolase
Class: Hydrolases (EC 3.-.-.-) > Acting on acid anhydrides (EC 3.6.-.-) > In phosphorus-containing anhydrides (EC 3.6.1.-)
Reaction catalysed:
- a 5'-end guanosine-5'-diphospho-5'-(2'-deoxyribonucleoside)-DNA + H2O = a 5'-end 5'-phospho-2'-deoxyribonucleoside-DNA + GMP + 2 H(+)
Rhea reactions: a 5'-end guanosine-5'-diphospho-5'-(2'-deoxyribonucleoside)-DNA + H2O = a 5'-end 5'-phospho-2'-deoxyribonucleoside-DNA + GMP + 2 H(+) (RHEA:52136)
Comments:
- Aprataxin is a DNA-binding protein that catalyzes (among other activities) the 5' decapping of Gpp-DNA (formed by homologs of RtcB3 from the bacterium Myxococcus xanthus).
- The enzyme binds the guanylate group to a histidine residue at its active site, forming a covalent enzyme-nucleotide phosphate intermediate, followed by the hydrolysis of the guanylate from the nucleic acid and eventual release.
- The enzyme forms a 5'-phospho terminus that can be efficiently joined by 'classical' ligases.
- The enzyme also possesses the activity of EC 3.6.1.71 and EC 3.6.1.72.
- Formerly EC 3.1.11.8.
